4H-1-benzopyran-4-one, 5,8-dihydroxy-6,7-dimethoxy-2-(4-methoxyphenyl)- (cpd33199) in ModelSEED biochemistry

formula C18H16O7, charge 0, mass 344.32; SMILES COc1ccc(-c2cc(=O)c3c(O)c(OC)c(OC)c(O)c3o2)cc1; InChIKey ZNLSNAZJVYNXLN-UHFFFAOYSA-N

Synonyms: 8-OH-salvigenin; 8-hydroxy-salvigenin; flavone, 5,8-dihydroxy-4',6,7-trimethoxy-

MetaCyc CPD-15476

Formed in:
- 4H-1-Bbenzopyran-4-one, 5-hydroxy-6,7-dimethoxy-2-(4-methoxyphenyl)- => 4H-1-benzopyran-4-one, 5,8-dihydroxy-6,7-dimethoxy-2-(4-methoxyphenyl)- (rxn46055)
Consumed in:
- S-Adenosyl-L-methionine + 4H-1-benzopyran-4-one, 5,8-dihydroxy-6,7-dimethoxy-2-(4-methoxyphenyl)- <=> S-Adenosyl-homocysteine + H+ + Gardenin B (rxn47675)
- O2 + 2-Oxoglutarate + 4H-1-benzopyran-4-one, 5,8-dihydroxy-6,7-dimethoxy-2-(4-methoxyphenyl)- => CO2 + Succinate + Formaldehyde + H+ + 4H-1-benzopyran-4-one, 5,7,8-trihydroxy-6-methoxy-2-(4-methoxyphenyl)- (rxn47762)